MNXR187763: reaction in the MetaNetX namespace

Reaction: 2 H(+) (MNXM1) + 2,4-dinitrophenol (MNXM34532) + NADPH (MNXM738702) = NADP(+) (MNXM5) + 2,4-dinitrophenol hydride sigma-complex (MNXM819946)
Mass and charge balanced.
Compounds:
- H(+) (MNXM1; mnx:PROTON), H, charge 1, SMILES [H+]
- 2,4-dinitrophenol (MNXM34532; chebi:84561), C6H3N2O5, charge -1, SMILES O=[N+]([O-])C1=CC=C([O-])C([N+](=O)[O-])=C1
- NADPH (MNXM738702; chebi:57783), C21H26N7O17P3, charge -4, SMILES NC(=O)C1=CN([C@@H]2O[C@H](COP(=O)([O-])OP(=O)([O-])OC[C@H]3O[C@@H](N4C=NC5=C4N=CN=C5N)[C@H](OP(=O)([O-])[O-])[C@@H]3O)[C@@H](O)[C@H]2O)C=CC1
- NADP(+) (MNXM5; chebi:58349), C21H25N7O17P3, charge -3, SMILES NC(=O)C1=CC=C[N+]([C@@H]2O[C@H](COP(=O)([O-])OP(=O)([O-])OC[C@H]3O[C@@H](N4C=NC5=C4N=CN=C5N)[C@H](OP(=O)([O-])[O-])[C@@H]3O)[C@@H](O)[C@H]2O)=C1
- 2,4-dinitrophenol hydride sigma-complex (MNXM819946; seedM:cpd34624), C6H6N2O5, charge 0, SMILES O=C1C=C/C(=[N+](\[O-])O)C/C1=[N+](/[O-])O

The same reaction in each source database:
- ModelSEED rxn48017: NADPH + 2 H+ + 2,4-Dinitrophenol = NADP + 2,4-dinitrophenol hydride sigma-complex
